Pathway figure: Branched Motifs Enable Long-Range Interactions in Signaling Networks through Retrograde Propagation
Paper: Branched Motifs Enable Long-Range Interactions in Signaling Networks through Retrograde Propagation. Tharmaraj Jesan, et al. PLoS One. 2013;8(5):e64409. PMC3669326, Figure 1
Candidate Homo sapiens genes, from OCR of the figure and alias matching: MAPK14, MAPK11, MAPK3, TAOK1, MAPK8, MAPK1, MAPK9, MAP2K2, TAOK2, MAPK12, MAP2K5, TAOK3, MAP3K20, MAP2K6, MAPK10, MAPK13, MAP3K4, MAP3K5, MAP2K3, MAP3K13, MAP3K10, MAP3K19, MAP3K21, MAP3K11, MAP3K12, MAP3K8, MAP3K3, MAP3K7, MAP2K1, BRAF, MAP2K7, MAP3K1, MAP3K9, MAP3K6, MAP3K2, MAP2K4, RAF1, MAP3K15, ARAF, MAP3K14

Caption: Activation through phosphorylation of the substrate kinase at each step is mediated by the upstream kinase, the single and doubly phosphorylated states of the substrate being denoted by the superscripts “*” and “**”, respectively. Activated kinases are eventually dephosphorylated into their inactive forms by the corresponding phosphatases (indicated by the suffix “-P’ase”). Activity in the three-component pathway is initiated by a signal S regulating the activation of the MAPK kinase kinase (MAP3K). Activated MAP3K controls the activation of MAPK kinase (MAP2K), which in its turn regulates the activation of MAPK. Note that unlike the single phosphorylation of MAP3K, both MAP2K and MAPK require double phosphorylation in order to become active, i.e., capable of acting as the enzyme for the corresponding downstream substrate protein. The eventual response of the cascade is quantified by the concentration of activated MAPK, which can be used in initiating transcription, activating other protein molecules, etc.
